ZDHHC3 (zinc finger, DHHC-type containing 3)
Signalling relations curated in SPIKE. Organism: Homo sapiens.

Interacts with: SMAD1 (IP) [PMID 15231748, 16713569]; EWSR1 (IP) [PMID 16189514, 16713569]; UBQLN4 (IP) [PMID 16713569]